Lipopolysaccharide biosynthesis in Rhizobium rhizogenes (strain K84 / ATCC BAA-868) (Agrobacterium radiobacter)

Class: Bacterial outer membrane biogenesis

Member: 3-deoxy-manno-octulosonate cytidylyltransferase, gene kdsB (Arad_0195), UniProt B9JGV0, EC 2.7.7.38
  3-deoxy-alpha-D-manno-oct-2-ulosonate + CTP = CMP-3-deoxy-beta-D-manno-octulosonate + diphosphate [RHEA:23448]
  Location: Cytoplasm
  Evidence for the pathway: by sequence model
